trehalose degradation
GO-CAM causal activity model. Organism: Saccharomyces cerevisiae S288C.
Gene products: ATH1, NTH1

Activities:
1. alpha,alpha-trehalase activity, enabled by NTH1 [automatically integrated combinatorial: GO_REF:0000123]
   water + alpha,alpha-trehalose => beta-D-glucose + alpha-D-glucose [GO_REF:0000123]
   occurs in: cytosol [GO_REF:0000123]
   part of: trehalose catabolic process [GO_REF:0000123]
2. alpha,alpha-trehalase activity, enabled by ATH1 [automatically integrated combinatorial, mutant phenotype: GO_REF:0000123, PMID 7502577]
   alpha,alpha-trehalose + water => alpha-D-glucose + beta-D-glucose [GO_REF:0000123]
   occurs in: periplasmic space [GO_REF:0000123]
   part of: trehalose catabolic process [GO_REF:0000123]